10-(fluoroethoxyphosphinyl)-N-(biotinamidopentyl)decanamide
Mus musculus, Comparative Toxicogenomics Database, MeSH C403065

10-(fluoroethoxyphosphinyl)-N-(biotinamidopentyl)decanamide binds to protein:
- Alb, Ces1c (PMID 15525694)
- Atp5f1b, Slc25a4 (PMID 19539807)
- Trf (PMID 18930948)

10-(fluoroethoxyphosphinyl)-N-(biotinamidopentyl)decanamide results in decreased activity of protein:
- Ache, Bche (PMID 15525694)
